Reaction catalysed:
- a (3R)-3-hydroxyacyl-CoA + NADP(+) = a 3-oxoacyl-CoA + NADPH + H(+)
Rhea reactions: a (3R)-3-hydroxyacyl-CoA + NADP(+) = a 3-oxoacyl-CoA + NADPH + H(+) (RHEA:22256); (3R)-3-hydroxybutanoyl-CoA + NADP(+) = acetoacetyl-CoA + NADPH + H(+) (RHEA:45796)
Pathways recorded on its proteins:
- Biopolymer metabolism; poly-(R)-3-hydroxybutanoate biosynthesis (7)
- Lipid metabolism; mycolic acid biosynthesis (2)

Swiss-Prot proteins (9 in 9 organisms):
- Acinetobacter sp. (strain RA3849): phaB (P50203)
- Allochromatium vinosum (strain ATCC 17899 / DSM 180 / NBRC 103801 / NCIMB 10441 / D) (Chromatium vinosum): phaB (P45375)
- Cupriavidus necator (strain ATCC 17699 / DSM 428 / KCTC 22496 / NCIMB 10442 / H16 / Stanier 337) (Ralstonia eutropha): phaB (P14697)
- Mycobacterium tuberculosis (strain ATCC 25618 / H37Rv): mabA (P9WGT3)
- Mycolicibacterium smegmatis (strain ATCC 700084 / mc(2)155) (Mycobacterium smegmatis): mabA (P71534)
- Paracoccus denitrificans: phaB (P50204)
- Rhizobium meliloti (strain 1021) (Ensifer meliloti) (Sinorhizobium meliloti): phaB (P50205)
- Shinella zoogloeoides (Crabtreella saccharophila): phaB (P23238)
- Synechocystis sp. (strain ATCC 27184 / PCC 6803 / Kazusa): phaB (P73826)

This is EC 1.1.1.36, acetoacetyl-CoA reductase.
Class: Oxidoreductases (EC 1.-.-.-) > Acting on the CH-OH group of donors (EC 1.1.-.-) > With NAD(+) or NADP(+) as acceptor (EC 1.1.1.-)
